pexidartinib
Rattus norvegicus, Comparative Toxicogenomics Database, MeSH C000600259

Effects on cell and tissue processes:
- pexidartinib affects regulation of cellular response to drug, in Microsomes, Liver (PMID 38401715)
- [pexidartinib affects regulation of cellular response to drug] which results in decreased metabolism of Ticagrelor, in Microsomes, Liver (PMID 38401715)
- [[pexidartinib affects regulation of cellular response to drug] which results in decreased metabolism of Ticagrelor] which results in decreased abundance of AR C124910XX, in Microsomes, Liver (PMID 38401715)
